A compound

[Properties]
Formula: C15H23N5O14P2
Exact mass: 559.0717
Mol weight: 559.32

This compound is ADP-D-ribose.
KEGG compound C01882

[Cross-references]
PubChem: 4995
ChEBI: 16864
J-GLOBAL: J2.734.735E
